ECHS1
Type: protein
Organism: Homo sapiens
Identifier: P30084
Protein name: Enoyl-CoA hydratase, mitochondrial

Targets:
1. ECHS1 up-regulates the quantity of (S)-3-hydroxybutanoyl-CoA (small molecule) by chemical modification. PMID 40804397
2. ECHS1 up-regulates the quantity of (S)-3-hydroxydecanoyl-CoA (small molecule) by chemical modification. PMID 40804397
3. ECHS1 up-regulates the quantity of (S)-3-hydroxyhexanoyl-CoA (small molecule) by chemical modification. PMID 40804397
4. ECHS1 up-regulates the quantity of (S)-3-hydroxylauroyl-CoA (small molecule) by chemical modification. PMID 40804397
5. ECHS1 up-regulates the quantity of (S)-3-hydroxyoctanoyl-CoA (small molecule) by chemical modification. PMID 40804397
6. ECHS1 down-regulates the quantity of crotonoyl-CoA(4-) (small molecule) by chemical modification. PMID 40804397
7. ECHS1 down-regulates the quantity of trans-dec-2-enoyl-CoA (small molecule) by chemical modification. PMID 40804397
8. ECHS1 down-regulates the quantity of trans-dodec-2-enoyl-CoA(4-) (small molecule) by chemical modification. PMID 40804397
9. ECHS1 down-regulates the quantity of trans-hex-2-enoyl-CoA(4-) (small molecule) by chemical modification. PMID 40804397
10. ECHS1 down-regulates the quantity of trans-oct-2-enoyl-CoA(4-) (small molecule) by chemical modification. PMID 40804397
11. ECHS1 down-regulates the quantity of water (small molecule) by chemical modification. PMID 40804397